imetit
Cavia porcellus, Comparative Toxicogenomics Database, MeSH C077430

Interactions in context:
- imetit binds to and results in increased activity of HRH3 protein (PMID 12706455)
